# DAD1, defender against cell death 1 (Macaca mulatta)

Lipid-related gene in the LIPID MAPS Proteome Database (LMP013992). Gene ID 711840. UniProt F6Q1Z9.

Map Location: chromosome:7
EC Number: 2.4.99.18
Catalytic Activity: Dolichyl diphosphooligosaccharide + [protein]- L-asparagine = dolichyl diphosphate + a glycoprotein with the oligosaccharide chain attached by N-beta-D-glycosyl linkage to a protein L-asparagine.
Function: Essential subunit of the N-oligosaccharyl transferase (OST) complex which catalyzes the transfer of a high mannose oligosaccharide from a lipid-linked oligosaccharide donor to an asparagine residue within an Asn-X-Ser/Thr consensus motif in nascent polypeptide chains.
Pathway: Protein modification; protein glycosylation.
Similarity: Belongs to the DAD/OST2 family.
Subcellular Location: Endoplasmic reticulum membrane ; Multi-pass membrane protein
Subunit: Component of the oligosaccharyltransferase (OST) complex.
KEGG pathways: Metabolic pathways; N-Glycan biosynthesis; N-glycosylation by oligosaccharyltransferase; Protein processing in endoplasmic reticulum
GO function: dolichyl-diphosphooligosaccharide-protein glycotransferase activity (IEA)
GO process: blastocyst development (IEA); negative regulation of apoptotic process (IEA); protein glycosylation (ISS)
GO component: extracellular vesicular exosome (IEA); integral component of membrane (IEA); oligosaccharyltransferase complex (ISS)
Domains: DAD/Ost2